Transcription factor: Egr1 (early growth response 1)
Species: Mus musculus
Database: TRRUST v2
Content: regulatory links found by sentence-based text mining and checked by hand

Activated targets (34):
- Mmp9 (matrix metallopeptidase 9): PMID 20332214
- Il1b (interleukin 1 beta): PMID 12468449
- Trp73 (transformation related protein 73): PMID 16990849, 23149912
- Ccl2 (C-C motif chemokine ligand 2): PMID 12468449
- Itga7 (integrin alpha 7): PMID 9254668
- Mmp14 (matrix metallopeptidase 14 (membrane-inserted)): PMID 10428849
- Crebbp (CREB binding protein): PMID 15225550
- Cdk5r1 (cyclin dependent kinase 5, regulatory subunit 1): PMID 23668392
- Nr4a1 (nuclear receptor subfamily 4, group A, member 1): PMID 8413214
- Tk1 (thymidine kinase 1): PMID 8035803
- Mapk8 (mitogen-activated protein kinase 8): PMID 9671412
- Thbs1 (thrombospondin 1): PMID 16227405
- Epo (erythropoietin): PMID 24695083
- Ptges (prostaglandin E synthase): PMID 12034740, 20110555
- Il4 (interleukin 4): PMID 19915002
- Mapk14 (mitogen-activated protein kinase 14): PMID 9671412
- Stim1 (stromal interaction molecule 1): PMID 20123987
- Pdx1 (pancreatic and duodenal homeobox 1): PMID 17150967
- Ngfr (nerve growth factor receptor (TNFR superfamily, member 16)): PMID 18378044, 17916431
- Il2 (interleukin 2): PMID 10656874
- Cdkn1c (cyclin dependent kinase inhibitor 1C): PMID 18513743
- Ptprz1 (protein tyrosine phosphatase receptor type Z, polypeptide 1): PMID 18556777
- Ggps1 (geranylgeranyl diphosphate synthase 1): PMID 21321112
- Trp53 (transformation related protein 53): PMID 15958557
- Tnf (tumor necrosis factor): PMID 17567466, 18651635, 11739517, 11856733, 11997234, 12509451, 15940638
- Ppp1r1b (protein phosphatase 1, regulatory inhibitor subunit 1B): PMID 22593050
- Id3 (inhibitor of DNA binding 3): PMID 17878368
- Il12a (interleukin 12a): PMID 17117479
- Map1lc3b (microtubule-associated protein 1 light chain 3 beta): PMID 18830406
- Jund (jun D proto-oncogene, AP-1 transcription factor subunit): PMID 1714380
- Cxcl2 (C-X-C motif chemokine ligand 2): PMID 12468449
- Icam1 (intercellular adhesion molecule 1): PMID 8666932
- Pten (phosphatase and tensin homolog): PMID 12917634, 19597464
- Serpine1 (serine (or cysteine) peptidase inhibitor, clade E, member 1): PMID 17197388

Repressed targets (5):
- Itgb6 (integrin beta 6): PMID 22094456
- Met (met proto-oncogene, receptor tyrosine kinase): PMID 12569082
- Bnip3 (BCL2/adenovirus E1B interacting protein 3): PMID 16908043
- Hsd11b2 (hydroxysteroid 11-beta dehydrogenase 2): PMID 15659537
- Chrna7 (cholinergic receptor, nicotinic, alpha polypeptide 7): PMID 16033766

Targets reported both ways (1):
- Lhb (luteinizing hormone beta): PMID 10319325, 17244763, 22508984, 22865884, 8703054

Targets, direction not stated (31):
- Gadd45a (growth arrest and DNA-damage-inducible 45 alpha): PMID 15616591
- Th (tyrosine hydroxylase): PMID 19387849
- Pnmt (phenylethanolamine-N-methyltransferase): PMID 9254668
- Birc5 (baculoviral IAP repeat-containing 5): PMID 19767411
- Cat (catalase): PMID 7798257
- Smad7 (SMAD family member 7): PMID 17200022
- Ccnd1 (cyclin D1): PMID 19850937
- Gnrh1 (gonadotropin releasing hormone 1): PMID 19095772
- Jun (Jun proto-oncogene, AP-1 transcription factor subunit): PMID 19387849
- Bax (BCL2-associated X protein): PMID 19137013
- Syn2 (synapsin II): PMID 8034599
- Ifngr1 (interferon gamma receptor 1): PMID 23935197
- Ptges2 (prostaglandin E synthase 2): PMID 12034740
- Tgfbr2 (transforming growth factor, beta receptor II): PMID 12237943
- Rcan1 (regulator of calcineurin 1): PMID 24218457
- Fas (Fas cell surface death receptor): PMID 14751836
- Cdkn2d (cyclin dependent kinase inhibitor 2D): PMID 14751836
- Ccnd2 (cyclin D2): PMID 14751836
- Igf1r (insulin-like growth factor I receptor): PMID 19965784
- Ntrk1 (neurotrophic tyrosine kinase, receptor, type 1): PMID 18378044
- Cacna1h (calcium channel, voltage-dependent, T type, alpha 1H subunit): PMID 22431737
- Eno1 (enolase 1, alpha non-neuron): PMID 15970516
- Fgf2 (fibroblast growth factor 2): PMID 11169739
- Wnt4 (WNT family member 4): PMID 25012664
- Ngb (neuroglobin): PMID 22239089
- Ltb (lymphotoxin B): PMID 8786306
- F3 (coagulation factor III, tissue factor): PMID 20671239
- Socs1 (suppressor of cytokine signaling 1): PMID 15545275
- Gadd45b (growth arrest and DNA-damage-inducible 45 beta): PMID 15616591
- Ndrg1 (N-myc downstream regulated gene 1): PMID 17909017
- Ache (acetylcholinesterase): PMID 7559515
